PFKL (Homo sapiens): relations recorded in Recon X
Pathway Commons derived these pairs by rule from the database's reactions. Any PMIDs belong to those reactions, and may not test the pair.

PFKL catalyses a step that follows the step catalysed by ACAA1 [PMID 340460, 2115809, 2923620, 3338458, 3597357, 4062874 and 8 more]; ACAA2 [PMID 340460, 2115809, 2923620, 3338458, 3597357, 4062874 and 8 more]; ACSL1 [PMID 1735445, 1988962, 2355017, 6361812, 7892212, 9784915 and 1 more]; ACSL3 [PMID 1735445, 1988962, 2355017, 6361812, 7892212, 9784915 and 1 more]; ACSL4 [PMID 1735445, 1988962, 2355017, 6361812, 7892212, 9784915 and 1 more]; ACSL5 [PMID 1735445, 1988962, 2355017, 6361812, 7892212, 9784915 and 1 more]; ACSS1 [PMID 7061426, 7150652, 8717435, 16906315]; ACSS2 [PMID 7061426, 7150652, 8717435, 16906315]; ACSS3 [PMID 7061426, 7150652, 8717435, 16906315]; ALDH1B1 [PMID 340460, 2115809, 2923620, 3338458, 8401296, 8549872 and 7 more]; ALDH2 [PMID 340460, 2115809, 2923620, 3338458, 8401296, 8549872 and 7 more]; ALDH3A2 [PMID 340460, 2115809, 2923620, 3338458, 8401296, 8549872 and 7 more]; ALDH7A1 [PMID 340460, 2115809, 2923620, 3338458, 8401296, 8549872 and 7 more]; ALDH9A1 [PMID 340460, 2115809, 2923620, 3338458, 8401296, 8549872 and 7 more]; ALDOB [PMID 340460, 2115809, 2923620, 2996495, 3338458, 6284103 and 10 more]; ALDOC [PMID 340460, 2115809, 2923620, 2996495, 3338458, 6284103 and 10 more]; CFAP410 [PMID 1968061]; COQ3 [PMID 340460, 1965190, 2115809, 2923620, 3338458, 7380842 and 9 more]; CRAT [PMID 1735445, 1988962, 2355017, 3759988, 6361812, 7892212 and 1 more]; DHODH [PMID 340460, 2115809, 2923620, 3338458, 8401296, 8549872 and 7 more]; ELOVL1 [PMID 1735445, 1988962, 2355017, 6361812, 7892212, 10970790]; ENTPD1 [PMID 340460, 2115809, 2923620, 3081514, 3338458, 8401296 and 6 more]; ENTPD3 [PMID 340460, 2115809, 2923620, 3081514, 3338458, 8401296 and 6 more]; ENTPD8 [PMID 340460, 2115809, 2923620, 3081514, 3338458, 8401296 and 6 more]; ETFDH [PMID 340460, 2115809, 2923620, 3338458, 8401296, 8549872 and 7 more].
PFKL catalyses a step that follows the step catalysed by FBP2; GGH [PMID 1968061, 2867095, 9614206, 11375437]; GK [PMID 340460, 2115809, 2923620, 3338458, 8401296, 8549872 and 5 more]; GK2 [PMID 340460, 2115809, 2923620, 3338458, 8401296, 8549872 and 5 more]; GNPDA1 [PMID 2960695, 6444721, 6451249, 7825568, 8117307, 9438414 and 4 more]; GNPDA2 [PMID 2960695, 6444721, 6451249, 7825568, 8117307, 9438414 and 4 more]; GPD1 [PMID 340460, 2115809, 2923620, 3338458, 7772607, 8401296 and 7 more]; GPD2 [PMID 340460, 2115809, 2923620, 3338458, 8401296, 8549872 and 6 more]; GPI [PMID 819039, 2241164, 8530082, 19064002, 22923583]; HADHB [PMID 340460, 2115809, 2923620, 3338458, 3597357, 4062874 and 8 more]; HK1; HK2; HK3; HKDC1; HMGCR [PMID 1735445, 1988962, 2355017, 2991281, 6361812, 7892212]; IDH1 [PMID 1735445, 1988962, 2355017, 6361812, 7892212]; IDH2 [PMID 1735445, 1988962, 2355017, 6361812, 7892212]; LEFTY1 [PMID 340460, 2115809, 2923620, 3338458, 3597357, 8401296 and 7 more]; MARK1 [PMID 1968061]; MPI [PMID 22923583]; MYO5B [PMID 340460, 2115809, 2923620, 3338458, 3597357, 4062874 and 8 more]; NDUFA1 [PMID 340460, 2115809, 2923620, 3338458, 7180843, 8401296 and 8 more]; NDUFA10 [PMID 340460, 2115809, 2923620, 3338458, 7180843, 8401296 and 8 more]; NDUFA11 [PMID 340460, 2115809, 2923620, 3338458, 7180843, 8401296 and 8 more]; NDUFA12 [PMID 340460, 2115809, 2923620, 3338458, 7180843, 8401296 and 8 more].
PFKL catalyses a step that follows the step catalysed by NDUFA13 [PMID 340460, 2115809, 2923620, 3338458, 7180843, 8401296 and 8 more]; NDUFA2 [PMID 340460, 2115809, 2923620, 3338458, 7180843, 8401296 and 8 more]; NDUFA3 [PMID 340460, 2115809, 2923620, 3338458, 7180843, 8401296 and 8 more]; NDUFA4 [PMID 340460, 2115809, 2923620, 3338458, 7180843, 8401296 and 8 more]; NDUFA5 [PMID 340460, 2115809, 2923620, 3338458, 7180843, 8401296 and 8 more]; NDUFA6 [PMID 340460, 2115809, 2923620, 3338458, 7180843, 8401296 and 8 more]; NDUFA7 [PMID 340460, 2115809, 2923620, 3338458, 7180843, 8401296 and 8 more]; NDUFA8 [PMID 340460, 2115809, 2923620, 3338458, 7180843, 8401296 and 8 more]; NDUFA9 [PMID 340460, 2115809, 2923620, 3338458, 7180843, 8401296 and 8 more]; NDUFAB1 [PMID 340460, 2115809, 2923620, 3338458, 7180843, 8401296 and 8 more]; NDUFB1 [PMID 340460, 2115809, 2923620, 3338458, 7180843, 8401296 and 8 more]; NDUFB10 [PMID 340460, 2115809, 2923620, 3338458, 7180843, 8401296 and 8 more]; NDUFB2 [PMID 340460, 2115809, 2923620, 3338458, 7180843, 8401296 and 8 more]; NDUFB3 [PMID 340460, 2115809, 2923620, 3338458, 7180843, 8401296 and 8 more]; NDUFB4 [PMID 340460, 2115809, 2923620, 3338458, 7180843, 8401296 and 8 more]; NDUFB5 [PMID 340460, 2115809, 2923620, 3338458, 7180843, 8401296 and 8 more]; NDUFB6 [PMID 340460, 2115809, 2923620, 3338458, 7180843, 8401296 and 8 more]; NDUFB7 [PMID 340460, 2115809, 2923620, 3338458, 7180843, 8401296 and 8 more]; NDUFB8 [PMID 340460, 2115809, 2923620, 3338458, 7180843, 8401296 and 8 more]; NDUFB9 [PMID 340460, 2115809, 2923620, 3338458, 7180843, 8401296 and 8 more]; NDUFC1 [PMID 340460, 2115809, 2923620, 3338458, 7180843, 8401296 and 8 more]; NDUFC2 [PMID 340460, 2115809, 2923620, 3338458, 7180843, 8401296 and 8 more]; NDUFS1 [PMID 340460, 2115809, 2923620, 3338458, 7180843, 8401296 and 8 more]; NDUFS2 [PMID 340460, 2115809, 2923620, 3338458, 7180843, 8401296 and 8 more]; NDUFS3 [PMID 340460, 2115809, 2923620, 3338458, 7180843, 8401296 and 8 more].
PFKL catalyses a step that follows the step catalysed by NDUFS4 [PMID 340460, 2115809, 2923620, 3338458, 7180843, 8401296 and 8 more]; NDUFS5 [PMID 340460, 2115809, 2923620, 3338458, 7180843, 8401296 and 8 more]; NDUFS6 [PMID 340460, 2115809, 2923620, 3338458, 7180843, 8401296 and 8 more]; NDUFS7 [PMID 340460, 2115809, 2923620, 3338458, 7180843, 8401296 and 8 more]; NDUFS8 [PMID 340460, 2115809, 2923620, 3338458, 7180843, 8401296 and 8 more]; NDUFV1 [PMID 340460, 2115809, 2923620, 3338458, 7180843, 8401296 and 8 more]; NDUFV2 [PMID 340460, 2115809, 2923620, 3338458, 7180843, 8401296 and 8 more]; NDUFV3 [PMID 340460, 2115809, 2923620, 3338458, 7180843, 8401296 and 8 more]; NME1 [PMID 1735445, 1988962, 2355017, 6361812, 7892212]; NME1-NME2 [PMID 1735445, 1988962, 2355017, 6361812, 7892212]; NME2 [PMID 1735445, 1988962, 2355017, 6361812, 7892212]; NME3 [PMID 1735445, 1988962, 2355017, 6361812, 7892212]; NME4 [PMID 1735445, 1988962, 2355017, 6361812, 7892212]; NME5 [PMID 1735445, 1988962, 2355017, 6361812, 7892212]; NME6 [PMID 1735445, 1988962, 2355017, 6361812, 7892212]; NME7 [PMID 1735445, 1988962, 2355017, 6361812, 7892212]; PFKFB1 [PMID 2960695, 6444721, 6451249, 7574501, 7825568, 8117307 and 10 more]; PFKFB2 [PMID 11069105, 22923583]; PFKFB3 [PMID 17499765, 22923583]; PFKFB4 [PMID 8830046, 22923583]; PFKM [PMID 1968061]; PFKP [PMID 1968061]; PKLR [PMID 1735445, 1988962, 2355017, 6361812, 7892212]; PKM [PMID 1735445, 1988962, 2355017, 6361812, 7892212]; PNPO [PMID 340460, 2115809, 2198022, 2923620, 3338458, 4052378 and 10 more].
PFKL catalyses a step that follows the step catalysed by PPCDC [PMID 438652, 1735445, 1988962, 2355017, 6173037, 6361812 and 4 more]; PYCR1 [PMID 340460, 2115809, 2923620, 3338458, 3597357, 8401296 and 7 more]; PYCR2 [PMID 340460, 2115809, 2923620, 3338458, 3597357, 8401296 and 7 more]; PYCR3 [PMID 340460, 2115809, 2923620, 3338458, 3597357, 8401296 and 7 more]; SLC17A6 [PMID 1968061, 11432869, 12811560, 15383652]; SLC17A7 [PMID 1968061, 11432869, 12811560, 15383652]; SLC17A8 [PMID 1968061, 11432869, 12811560, 15383652]; SLC27A2 [PMID 1735445, 1988962, 2355017, 6361812, 7892212, 9784915 and 1 more]; SLC27A5 [PMID 1735445, 1988962, 2355017, 6361812, 6639941, 7892212]; SLC3A2 [PMID 1968061, 14770310]; SLC7A11 [PMID 1968061, 14770310]; SOAT1 [PMID 1735445, 1988962, 2355017, 6361812, 7892212, 8407899 and 1 more]; TALDO1 [PMID 2960695, 6444721, 6451249, 7825568, 8117307, 8300619 and 3 more]; TKT [PMID 2960695, 6444721, 6451249, 7825568, 8117307, 8419340 and 2 more]; TKTL2 [PMID 22923583]; TUSC3 [PMID 340460, 2115809, 2923620, 3338458, 7180843, 8401296 and 8 more]; VNN1 [PMID 340460, 2115809, 2923620, 3338458, 8401296, 8549872 and 7 more]; VNN2 [PMID 340460, 2115809, 2923620, 3338458, 8401296, 8549872 and 7 more]; VNN3P [PMID 340460, 2115809, 2923620, 3338458, 8401296, 8549872 and 7 more].
PFKL catalyses a step that precedes the step catalysed by ACAA1 [PMID 340460, 1735445, 1988962, 2115809, 2355017, 2923620 and 14 more]; ACAA2 [PMID 340460, 1735445, 1988962, 2115809, 2355017, 2923620 and 14 more]; ACAT1 [PMID 1735445, 1988962, 2355017, 6361812, 7892212, 8584017]; ACAT2 [PMID 1735445, 1988962, 2355017, 6361812, 7892212, 8584017]; ACSL1 [PMID 1735445, 1988962, 2355017, 6361812, 7892212, 9784915 and 1 more]; ACSL3 [PMID 1735445, 1988962, 2355017, 6361812, 7892212, 9784915 and 1 more]; ACSL4 [PMID 1735445, 1988962, 2355017, 6361812, 7892212, 9784915 and 1 more]; ACSL5 [PMID 1735445, 1988962, 2355017, 6361812, 7892212, 9784915 and 2 more]; ALDH1B1 [PMID 340460, 2115809, 2923620, 3338458, 8401296, 8549872 and 7 more]; ALDH2 [PMID 340460, 2115809, 2923620, 3338458, 8401296, 8549872 and 7 more]; ALDH3A2 [PMID 340460, 2115809, 2923620, 3338458, 8401296, 8549872 and 7 more]; ALDH7A1 [PMID 340460, 2115809, 2923620, 3338458, 8401296, 8549872 and 7 more]; ALDH9A1 [PMID 340460, 2115809, 2923620, 3338458, 8401296, 8549872 and 7 more]; ALDOB [PMID 340460, 2115809, 2469152, 2923620, 2960695, 2996495 and 20 more]; ALDOC [PMID 340460, 2115809, 2923620, 2960695, 2996495, 3338458 and 20 more]; ALPG [PMID 340460, 2115809, 2923620, 3042787, 3338458, 8401296 and 6 more]; ALPI [PMID 340460, 2115809, 2923620, 3042787, 3338458, 8401296 and 6 more]; ALPL [PMID 340460, 2115809, 2923620, 3042787, 3338458, 8401296 and 6 more]; ALPP [PMID 340460, 2115809, 2923620, 3042787, 3338458, 8401296 and 6 more]; CFAP410 [PMID 1968061]; CRAT [PMID 1735445, 1988962, 2355017, 3759988, 6361812, 7892212 and 1 more]; DHODH [PMID 340460, 2115809, 2923620, 3338458, 8401296, 8549872 and 7 more]; ELOVL1 [PMID 1735445, 1988962, 2355017, 6361812, 7892212, 10970790]; ENTPD1 [PMID 340460, 2115809, 2923620, 3081514, 3338458, 8401296 and 6 more]; ENTPD3 [PMID 340460, 2115809, 2923620, 3081514, 3338458, 8401296 and 6 more].
PFKL catalyses a step that precedes the step catalysed by ENTPD8 [PMID 340460, 2115809, 2923620, 3081514, 3338458, 8401296 and 6 more]; ETFDH [PMID 340460, 2115809, 2923620, 3338458, 8401296, 8549872 and 7 more]; GNPAT [PMID 340460, 2115809, 2923620, 3338458, 8401296, 8549872 and 6 more]; GPD1 [PMID 340460, 2115809, 2923620, 3338458, 7772607, 8401296 and 7 more]; GPD2 [PMID 340460, 2115809, 2923620, 3338458, 8401296, 8549872 and 6 more]; HADHB [PMID 340460, 1735445, 1988962, 2115809, 2355017, 2923620 and 14 more]; IDH1 [PMID 1735445, 1988962, 2355017, 6361812, 7892212]; IDH2 [PMID 1735445, 1988962, 2355017, 6361812, 7892212]; LEFTY1 [PMID 340460, 2115809, 2923620, 3338458, 3597357, 8401296 and 7 more]; MARK1 [PMID 1968061]; MYO5B [PMID 340460, 1735445, 1988962, 2115809, 2355017, 2923620 and 14 more]; NDUFA1 [PMID 340460, 2115809, 2923620, 3338458, 7180843, 8401296 and 8 more]; NDUFA10 [PMID 340460, 2115809, 2923620, 3338458, 7180843, 8401296 and 8 more]; NDUFA11 [PMID 340460, 2115809, 2923620, 3338458, 7180843, 8401296 and 8 more]; NDUFA12 [PMID 340460, 2115809, 2923620, 3338458, 7180843, 8401296 and 8 more]; NDUFA13 [PMID 340460, 2115809, 2923620, 3338458, 7180843, 8401296 and 8 more]; NDUFA2 [PMID 340460, 2115809, 2923620, 3338458, 7180843, 8401296 and 8 more]; NDUFA3 [PMID 340460, 2115809, 2923620, 3338458, 7180843, 8401296 and 8 more]; NDUFA4 [PMID 340460, 2115809, 2923620, 3338458, 7180843, 8401296 and 8 more]; NDUFA5 [PMID 340460, 2115809, 2923620, 3338458, 7180843, 8401296 and 8 more]; NDUFA6 [PMID 340460, 2115809, 2923620, 3338458, 7180843, 8401296 and 8 more]; NDUFA7 [PMID 340460, 2115809, 2923620, 3338458, 7180843, 8401296 and 8 more]; NDUFA8 [PMID 340460, 2115809, 2923620, 3338458, 7180843, 8401296 and 8 more]; NDUFA9 [PMID 340460, 2115809, 2923620, 3338458, 7180843, 8401296 and 8 more]; NDUFAB1 [PMID 340460, 2115809, 2923620, 3338458, 7180843, 8401296 and 8 more].
PFKL catalyses a step that precedes the step catalysed by NDUFB1 [PMID 340460, 2115809, 2923620, 3338458, 7180843, 8401296 and 8 more]; NDUFB10 [PMID 340460, 2115809, 2923620, 3338458, 7180843, 8401296 and 8 more]; NDUFB2 [PMID 340460, 2115809, 2923620, 3338458, 7180843, 8401296 and 8 more]; NDUFB3 [PMID 340460, 2115809, 2923620, 3338458, 7180843, 8401296 and 8 more]; NDUFB4 [PMID 340460, 2115809, 2923620, 3338458, 7180843, 8401296 and 8 more]; NDUFB5 [PMID 340460, 2115809, 2923620, 3338458, 7180843, 8401296 and 8 more]; NDUFB6 [PMID 340460, 2115809, 2923620, 3338458, 7180843, 8401296 and 8 more]; NDUFB7 [PMID 340460, 2115809, 2923620, 3338458, 7180843, 8401296 and 8 more]; NDUFB8 [PMID 340460, 2115809, 2923620, 3338458, 7180843, 8401296 and 8 more]; NDUFB9 [PMID 340460, 2115809, 2923620, 3338458, 7180843, 8401296 and 8 more]; NDUFC1 [PMID 340460, 2115809, 2923620, 3338458, 7180843, 8401296 and 8 more]; NDUFC2 [PMID 340460, 2115809, 2923620, 3338458, 7180843, 8401296 and 8 more]; NDUFS1 [PMID 340460, 2115809, 2923620, 3338458, 7180843, 8401296 and 8 more]; NDUFS2 [PMID 340460, 2115809, 2923620, 3338458, 7180843, 8401296 and 8 more]; NDUFS3 [PMID 340460, 2115809, 2923620, 3338458, 7180843, 8401296 and 8 more]; NDUFS4 [PMID 340460, 2115809, 2923620, 3338458, 7180843, 8401296 and 8 more]; NDUFS5 [PMID 340460, 2115809, 2923620, 3338458, 7180843, 8401296 and 8 more]; NDUFS6 [PMID 340460, 2115809, 2923620, 3338458, 7180843, 8401296 and 8 more]; NDUFS7 [PMID 340460, 2115809, 2923620, 3338458, 7180843, 8401296 and 8 more]; NDUFS8 [PMID 340460, 2115809, 2923620, 3338458, 7180843, 8401296 and 8 more]; NDUFV1 [PMID 340460, 2115809, 2923620, 3338458, 7180843, 8401296 and 8 more]; NDUFV2 [PMID 340460, 2115809, 2923620, 3338458, 7180843, 8401296 and 8 more]; NDUFV3 [PMID 340460, 2115809, 2923620, 3338458, 7180843, 8401296 and 8 more]; NME1 [PMID 1735445, 1988962, 2355017, 6361812, 7892212]; NME1-NME2 [PMID 1735445, 1988962, 2355017, 6361812, 7892212].
PFKL catalyses a step that precedes the step catalysed by NME2 [PMID 1735445, 1988962, 2355017, 6361812, 7892212]; NME3 [PMID 1735445, 1988962, 2355017, 6361812, 7892212]; NME4 [PMID 1735445, 1988962, 2355017, 6361812, 7892212]; NME5 [PMID 1735445, 1988962, 2355017, 6361812, 7892212]; NME6 [PMID 1735445, 1988962, 2355017, 6361812, 7892212]; NME7 [PMID 1735445, 1988962, 2355017, 6361812, 7892212]; PFKM [PMID 1968061]; PFKP [PMID 1968061]; PGS1 [PMID 340460, 2115809, 2923620, 3338458, 8401296, 8549872 and 6 more]; PKLR [PMID 1735445, 1988962, 2355017, 6361812, 7892212]; PKM [PMID 1735445, 1988962, 2355017, 6361812, 7892212]; PNPO [PMID 340460, 2115809, 2198022, 2923620, 3338458, 4052378 and 10 more]; PPCDC [PMID 438652, 1735445, 1988962, 2355017, 6173037, 6361812 and 4 more]; PYCR1 [PMID 340460, 2115809, 2923620, 3338458, 3597357, 8401296 and 7 more]; PYCR2 [PMID 340460, 2115809, 2923620, 3338458, 3597357, 8401296 and 7 more]; PYCR3 [PMID 340460, 2115809, 2923620, 3338458, 3597357, 8401296 and 7 more]; SLC1A1 [PMID 1968061, 14530974]; SLC1A2 [PMID 1968061, 14530974]; SLC1A4 [PMID 1968061, 11824937, 14502423]; SLC1A6 [PMID 1968061, 14530974]; SLC1A7 [PMID 1968061, 14530974]; SLC25A20 [PMID 1968061, 10823827]; SLC27A2 [PMID 1735445, 1988962, 2355017, 6361812, 7892212, 9784915 and 1 more]; SLC27A5 [PMID 1735445, 1988962, 2355017, 6361812, 6639941, 7892212]; TUSC3 [PMID 340460, 2115809, 2923620, 3338458, 7180843, 8401296 and 8 more].
PFKL catalyses a step that precedes the step catalysed by VNN1 [PMID 340460, 2115809, 2923620, 3338458, 8401296, 8549872 and 7 more]; VNN2 [PMID 340460, 2115809, 2923620, 3338458, 8401296, 8549872 and 7 more]; VNN3P [PMID 340460, 2115809, 2923620, 3338458, 8401296, 8549872 and 7 more].
PFKL controls consumption of (R)-carnitine [PMID 1735445, 1988962, 2355017, 6361812, 7892212]; 3-cyano-L-alanine [PMID 1968061]; D-fructose 6-phosphate(2-); L-glutamate(1-) [PMID 1968061]; coenzyme A(4-) [PMID 1735445, 1988962, 2355017, 6361812, 7892212]; coenzyme Q10 [PMID 340460, 2115809, 2923620, 3338458, 8401296, 8549872 and 5 more]; gamma-glutamyl-beta-aminopropiononitrile [PMID 1968061]; gamma-glutamyl-beta-cyanoalanine [PMID 1968061]; glycerone phosphate(2-) [PMID 340460, 2115809, 2923620, 3338458, 8401296, 8549872 and 5 more]; sn-glycerol 3-phosphate(2-) [PMID 340460, 2115809, 2923620, 3338458, 8401296, 8549872 and 5 more]; ubiquinol-10 [PMID 340460, 2115809, 2923620, 3338458, 8401296, 8549872 and 5 more].
PFKL controls production of (R)-carnitine [PMID 1735445, 1988962, 2355017, 6361812, 7892212]; 3-cyano-L-alanine [PMID 1968061]; L-glutamate(1-) [PMID 1968061]; coenzyme A(4-) [PMID 1735445, 1988962, 2355017, 6361812, 7892212]; coenzyme Q10 [PMID 340460, 2115809, 2923620, 3338458, 8401296, 8549872 and 5 more]; gamma-glutamyl-beta-aminopropiononitrile [PMID 1968061]; gamma-glutamyl-beta-cyanoalanine [PMID 1968061]; glycerone phosphate(2-) [PMID 340460, 2115809, 2923620, 3338458, 8401296, 8549872 and 5 more]; keto-D-fructose 1,6-bisphosphate; sn-glycerol 3-phosphate(2-) [PMID 340460, 2115809, 2923620, 3338458, 8401296, 8549872 and 5 more]; ubiquinol-10 [PMID 340460, 2115809, 2923620, 3338458, 8401296, 8549872 and 5 more].
PFKL is in a complex with PFKM [PMID 11949936, 14681455]; PFKP.